Possible Homo sapiens genes, matched automatically to the figure's text: TSC2, RHEB, MTOR, FOXO1, IL1B, MFF, FGF18, RUNX2

Caption: FGF18 acts on FGFR on the cell membrane and regulates chondrocyte proliferation through MAPK, ERK1/2 and hedgehog signaling pathways. The reduction of mitochondrial membrane potential and the leakage of cytochrome C into cytoplasm are closely related to cell apoptosis. FGF18 can maintain the balance of mitochondrial fusion and fission (MFF), restore the function and morphology of mitochondria, enhance the phosphorylation of PI3K and AKT, thereby depolymerizing TSC1/TSC2 and activating mTOR, ultimately inhibit apoptosis and autophagy of chondrocytes. After cytochrome C is released from mitochondria into the cytoplasm, it activates caspase-3 and causes apoptosis through a cascaded amplification reaction. FGF18 inhibits IL-1β-induced caspase3 activation through PI3K/AKT signaling pathway, enhances the expression of Bcl-2, and exerts an anti-apoptotic effect. Protein phosphatase1 (PHLPP1) is widely presented in chondrocytes during OA, and inhibits the proliferation of chondrocytes, differentiation, and matrix production. The decrease of PHLPP1 enhances the activity of Akt, and then down-regulates the transcription factor FoxO1 expression, followed by the increased expression of FGF18, and the enhanced phosphorylation of ERK1 or ERK2 through FGFR, and finally accelerates the proliferation of chondrocytes (The figure is made by adobe illustrator 2021).
Paper: Sprifermin: Effects on Cartilage Homeostasis and Therapeutic Prospects in Cartilage-Related Diseases. Zongmian Song, et al. Front Cell Dev Biol. 2021;9:786546. PMC8712868, F2
Pathway figure: Sprifermin: Effects on Cartilage Homeostasis and Therapeutic Prospects in Cartilage-Related Diseases
